PAFAH1B2-PAFAH1B3 (Platelet-activating factor acetylhydrolase IB subunit alpha2, P68401, Q29460), Bos taurus
============================================================

Lipid metabolism enzyme curated in SwissLipids (SLC:000000024). Curated reactions: 2.

1. 1-O-hexadecyl-2-acetyl-sn-glycero-3-phosphate + H2O => H+ + 1-O-hexadecyl-sn-glycero-3-phosphate + acetate (RHEA:41705)
2. 1-O-hexadecyl-2-acetyl-sn-glycero-3-phosphocholine + H2O => 1-O-hexadecyl-sn-glycero-3-phosphocholine + acetate + H+ (RHEA:40480)